A drug

## Properties
* Formula: C15H11F3N4O5S
* Exact mass: 416.0402
* Mol weight: 416.33

## Efficacy
* CFTR modulator

## Targets
* CFTR (ABCC7)

## Pathways of the targets
* ABC transporters (hsa02010)
* Gastric acid secretion (hsa04971)
* Pancreatic secretion (hsa04972)
* Bile secretion (hsa04976)

Name of this drug: Navocaftor (USAN/INN)
KEGG drug D12140

## Classification
* Target-based classification of drugs > Transporters > ABC transporters > ABCC subfamily > CFTR (ABCC7)

## Cross-references
* CAS: 2159103-66-7
* PubChem: 497620553
